# isobutyryl-CoA mutase small subunit
KEGG ortholog K25821
Symbol: icmB
EC: 5.4.99.13

## Functional classification
KEGG Orthology (KO) > Not Included in Pathway or Brite > Unclassified: metabolism > Enzymes with EC numbers
Enzymes > 5. Isomerases > 5.4  Intramolecular transferases > 5.4.99  Transferring other groups > 5.4.99.13  isobutyryl-CoA mutase

## Cross-references
COG: COG2185
GO: 0047727

## References
Ratnatilleke A et al. Cloning and sequencing of the coenzyme B(12)-binding domain of isobutyryl-CoA mutase from Streptomyces cinnamonensis, reconstitution of mutase activity, and characterization of the recombinant enzyme produced in Escherichia coli. J Biol Chem 274:31679-85 (1999) doi:10.1074/jbc.274.44.31679
